Organism: Homo sapiens
Source: miRTarBase
Content: experimentally tested microRNA to target interactions; genes are those of the organism named

Repressed targets with strong evidence (1):
- TFRC (transferrin receptor): Luciferase reporter assay, Western blotting, qRT-PCR (site CAGCAGG); PMID 35611986

microRNA: miR-370
